Pathway figure: Cholesterol biosynthetic pathway and relative expression changes for genes encoding related enzymes
Paper: Brain of the blind: transcriptomics of the golden-line cavefish brain. Fanwei Meng, et al. Curr Zool. 2018 Dec;64(6):765-773. PMC6280103, Figure 5
Possible Homo sapiens genes, matched automatically to the figure's text: ACAT1, HMGCS1, HMGCR, MVK, PMVK, MVD, IDI1, FDPS, FDFT1, SQLE, EBP, MSMO1, TM7SF2, HSD17B7, NSDHL, SC5D, DHCR7

Caption: Cholesterol biosynthetic pathway and relative expression changes for genes encoding related enzymes. Hmgcr catalyzes the rate-limiting step of cholesterol biosynthesis. Because the two post-lanosterol pathways (Bloch vs. Kandutsch–Russell) share enzymatic stages, the figure shows only the Kandutsch–Russel pathway, which is the one the brain uses most (). Numbers following genes indicate the values of FCs of gene expression. Red numbers and arrows represent upregulation of cavefish relative to surface fish. Green numbers and arrows represent downregulation of cavefish relative to surface fish (P < 0.01). P: phosphate, PP: pyrophosphate.
